# cullin 8
KEGG ortholog K26124
Symbol: RTT101, CUL8

Functional classification
* KEGG Orthology (KO) > Brite Hierarchies > Protein families: genetic information processing > Ubiquitin system
* KEGG Orthology (KO) > Brite Hierarchies > Protein families: genetic information processing > DNA repair and recombination proteins
* Ubiquitin system > Ubiquitin ligases (E3) > Multi subunit type E3 > Cul8 complex > Cullin
* DNA repair and recombination proteins > Eukaryotic type > DSBR (double strand breaks repair) > HR (homologous recombination) > Other HR factors

Genes in model organisms
* Saccharomyces cerevisiae (budding yeast): RTT101

References
* Michel JJ et al. A role for Saccharomyces cerevisiae Cul8 ubiquitin ligase in proper anaphase progression. J Biol Chem 278:22828-37 (2003) doi:10.1074/jbc.M210358200
